RhaR - Bacteroidaceae
Bacteroidaceae, RegPrecise 3

Biological process: Rhamnose utilization
Effector: Rhamnose
Regulator family: AraC
Regulator type: Transcription factor
Regulation mode: activator
Genomes: Bacteroides thetaiotaomicron VPI-5482 (5 genes); Bacteroides ovatus ATCC 8483 (5 genes); Bacteroides uniformis ATCC 8492 (5 genes); Bacteroides vulgatus ATCC 8482 (4 genes); Bacteroides stercoris ATCC 43183 (6 genes); Bacteroides eggerthii DSM 20697 (3 genes); Bacteroides dorei DSM 17855 (4 genes); Bacteroides cellulosilyticus DSM 14838 (5 genes)
Most common sites: TCAAAAT-(14)-TCAAAAT, CCAAATC-(14)-TCAAAAA, TCAAATC-(14)-TCAAAAT, TCAAATC-(14)-TCAAAAA, TCAGAAA-(14)-TCAAAAC

Regulated gene orthologs, most conserved first:
- rhaB (Rhamnulokinase (EC 2.7.1.5)): 8 of 8 genomes (BT3763, BACOVA_03601, BACUNI_00421, BVU_0595, BACSTE_00367, BACEGG_03663, BACDOR_01175, BACCELL_01175)
- rhaA (L-rhamnose isomerase (EC 5.3.1.14)): 8 of 8 genomes (BT3764, BACOVA_03602, BACUNI_00420, BVU_0596, BACSTE_00366, BACEGG_03664, BACDOR_01174, BACCELL_01174)
- rhaT (L-rhamnose-proton symporter): 8 of 8 genomes (BT3765, BACOVA_03603, BACUNI_00419, BVU_0597, BACSTE_00365, BACEGG_03665, BACDOR_01173, BACCELL_01173)
- rhaD (Rhamnulose-1-phosphate aldolase (EC 4.1.2.19)): 7 of 8 genomes (BT3766, BACOVA_03604, BACUNI_00418, BVU_0598, BACSTE_00364, BACDOR_01172, BACCELL_01172)
- rhaO (Lactaldehyde reductase (EC 1.1.1.77)): 4 of 8 genomes (BT3767, BACOVA_03605, BACUNI_00417, BACSTE_00363)
- rhiN (Rhamnogalacturonyl hydrolase (EC 3.2.1.172)): 2 of 8 genomes (BACSTE_00362, BACCELL_01171)
